A compound

Properties
* Formula: C25H33NO6
* Exact mass: 443.2308
* Mol weight: 443.5326
* Sequence: 0 Ahb  1 Mtd  2 Mad  3 Mxn  4 Mak  5 Mtd  6 Mtk  7 Man
* Type: PK
* Organism: Actinosynnema pretiosum (subsp. auranticum)
* Gene: 0-2 asmA [UP:Q8KUH3]; 3-4 asmB [UP:Q8KUH4]; 5 asmC [UP:Q8KUF5]; 6-7 asmD [UP:Q8KUF6]

Reactions
* this compound <=> 19-Chloroproansamitocin (R09851)

Pathways
* Biosynthesis of ansamycins (map01051)
* Biosynthesis of secondary metabolites (map01110)

Classification
* Lipids > PK  Polyketides > PK05 Ansamycins and related polyketides

This compound is Proansamitocin.
KEGG compound C12177

Cross-references
* PubChem: 14323
* ChEBI: 32054
* NIKKAJI: J2.271.408B
